RNF43: pathway-derived functional interactions
Reactome functional interaction network. Organism: Homo sapiens.

- RNF43 acts on [catalysis, shared input] RPS27A, UBA52, UBB, UBC.
- RNF43 is functionally linked, without direction, to [same complex, shared input] FZD4, LGR4, LGR5, LGR6, LRP6, RSPO1, RSPO2, RSPO3, RSPO4, WNT3A.